Organism: Homo sapiens

Subunits:
Apoptotic protease-activating factor 1 (APAF1, UniProt O14727). Oligomeric Apaf-1 mediates the cytochrome c-dependent autocatalytic activation of pro-caspase-9 (Apaf-3), leading to the activation of caspase-3 and apoptosis. This activation requires ATP. Isoform 6 is less effective in inducing apoptosis.
Cytochrome c (CYCS, UniProt P99999). Plays a role in apoptosis. Suppression of the anti- apoptotic members or activation of the pro-apoptotic members of the Bcl-2 family leads to altered mitochondrial membrane permeability resulting in release of cytochrome c into the cytosol. Binding of cytochrome c to Apaf-1 triggers the activation of caspase-9, which then accelerates apoptosis by activating other caspases

Enzyme or complex: Apoptosome